Organism: Saccharolobus islandicus (strain M.16.4 / Kamchatka #3) (Sulfolobus islandicus)

Sub-pathway: pyruvate from D-glyceraldehyde 3-phosphate
Step 1 of 5: Glyceraldehyde-3-phosphate dehydrogenase, gene gap (M164_1578), UniProt C4KHW5, EC 1.2.1.59
  D-glyceraldehyde 3-phosphate + phosphate + NADP(+) = (2R)-3-phospho-glyceroyl phosphate + NADPH + H(+) [RHEA:10296]
  D-glyceraldehyde 3-phosphate + phosphate + NAD(+) = (2R)-3-phospho-glyceroyl phosphate + NADH + H(+) [RHEA:10300]
  Location: Cytoplasm
  Evidence for the pathway: by sequence model
Step 3 of 5: 2,3-bisphosphoglycerate-independent phosphoglycerate mutase, gene apgM (M164_1734), UniProt C4KIC4, EC 5.4.2.12
  (2R)-2-phosphoglycerate = (2R)-3-phosphoglycerate [RHEA:15901]
  Evidence for the pathway: by sequence model
Step 4 of 5: Enolase, gene eno (M164_1291), UniProt C4KH32, EC 4.2.1.11
  (2R)-2-phosphoglycerate = phosphoenolpyruvate + H2O [RHEA:10164]
  Cofactors: Mg(2+)
  Location: Cytoplasm. Secreted. Cell surface
  Function: Catalyzes the reversible conversion of 2-phosphoglycerate (2-PG) into phosphoenolpyruvate (PEP). It is essential for the degradation of carbohydrates via glycolysis.
  Evidence for the pathway: by sequence model

Pathway: glycolysis (carbohydrate degradation) in Saccharolobus islandicus (strain M.16.4 / Kamchatka #3) (Sulfolobus islandicus).
